Pathway figure: Schematic diagram describing the inside-out signaling of S1P
Paper: Sphingosine 1-phosphate signaling pathway in inner ear biology. New therapeutic strategies for hearing loss?. Ricardo Romero-Guevara, et al. Front Aging Neurosci. 2015;7:60. PMC4407579, F2

Caption: Schematic diagram describing the inside-out signaling of S1P. Sphingosine kinase (SK) activation by different extracellular agents leads to S1P production that both can act via intracellular targets or is extracellularly released to bind specific S1P receptors (S1P1–5). Transporters have been involved in S1P export such as the ATP binding cassette (ABC), and the specific spinster 2 (SPNS2).
